Pathway: AMP biosynthesis via salvage pathway
Organism: Azotobacter vinelandii (strain DJ / ATCC BAA-1303)

Class: Purine metabolism

Sub-pathway: AMP from ADP
Step 1 of 1: Adenylate kinase, gene adk (Avin_39280), UniProt C1DSX5, EC 2.7.4.3
  AMP + ATP = 2 ADP [RHEA:12973]
  Location: Cytoplasm
  Function: Catalyzes the reversible transfer of the terminal phosphate group between ATP and AMP. Plays an important role in cellular energy homeostasis and in adenine nucleotide metabolism.
  Evidence for the pathway: by sequence model
